SP2 (Sp2 transcription factor)
Homo sapiens, CollecTRI

Content: signed transcription factor to target gene interactions collected from curated and text-mined resources

Activated targets (5):
- CCND1 (cyclin D1): ExTRI, NTNU curated; PMID 24623314
- CDKN1A (cyclin dependent kinase inhibitor 1A): ExTRI, NTNU curated; PMID 12379120, 15790310
- DHFR (dihydrofolate reductase): ExTRI, NTNU curated; PMID 14726517
- DNMT3A (DNA methyltransferase 3 alpha): TRRUST; PMID 15362956
- DNMT3B (DNA methyltransferase 3 beta): TRRUST; PMID 15362956

Repressed targets (4):
- CEACAM1 (CEA cell adhesion molecule 1): ExTRI, TRRUST; PMID 15126343
- HSD17B2 (hydroxysteroid 17-beta dehydrogenase 2): TRRUST; PMID 18270252
- MMP9 (matrix metallopeptidase 9): DoRothEA-A, ExTRI, HTRI, TRRUST; PMID 17071613
- PCYT1A (phosphate cytidylyltransferase 1A, choline): GOA, SIGNOR; PMID 10744779

Targets with no sign in the literature, counted as activated by default (15):
- ALOX15B (arachidonate 15-lipoxygenase type B): ExTRI; PMID 14711820
- MIR638 (microRNA 638): ExTRI; PMID 24623314
- TFAP2A (transcription factor AP-2 alpha): ExTRI; PMID 18996436
- MAT2A (methionine adenosyltransferase 2A): ExTRI, TRRUST; PMID 11124935, 11476892
- CD14 (CD14 molecule): TRRUST; PMID 11698458
- KLK3 (kallikrein related peptidase 3): ExTRI; PMID 14726517
- PAPSS2 (3'-phosphoadenosine 5'-phosphosulfate synthase 2): ExTRI, TRRUST; PMID 11931653
- PAPSS1 (3'-phosphoadenosine 5'-phosphosulfate synthase 1): ExTRI; PMID 11396968
- CDKN2A (cyclin dependent kinase inhibitor 2A): HTRI; PMID 19340300
- SOCS1 (suppressor of cytokine signaling 1): ExTRI; PMID 19482358
- CTSL (cathepsin L): GEREDB; PMID 16261157
- SP1 (Sp1 transcription factor): ExTRI; PMID 18996436
- POLD1 (DNA polymerase delta 1, catalytic subunit): ExTRI; PMID 9030545
- NFATC2 (nuclear factor of activated T cells 2): GEREDB; PMID 15743762
- HBB (hemoglobin subunit beta): ExTRI; PMID 6187469
